A human network variation map (an asterisk marks a variant)

## Members
Gene silencing by methylation of H3K27 and ubiquitination of H2AK119 (N01577): PRC2.1 == (EPOP+ELOB+ELOC),(LCOR,LCORL+CTBP1,CTBP2) -- H3 -> PRC2.2 -- H3K27me3 == cPRC1 -- H2AK119+UB
Deubiquitination of H2AK119 (N01585): PR-DUB -| cPRC1
N01586: 
Activation of PRC2.2 by ubiquitination of H2AK119 in germline genes (N01614): PRC1.6 -- (MGA,MAX+L3MBTL2+E2F6) -- H2AK119+UB -> PRC2.2
Blocking ubiquitination of H2AK119 by CK2 (N01620): CK2 -| PRC1.3,PRC1.5 -- H2AK119+UB
Transcriptional activation by acetylation of H3K27 (N01701): PRC1.3,PRC1.5 == TEX10+EP300 -- H3 -> H3K27ac

Name of this map: Epigenetic regulation by Polycomb complexes
KEGG network variation map nt06523, Homo sapiens
Category: Pathway view; Cellular process

## Cross-references
PATH: hsa03083
